tolrestat
organism not stated, Comparative Toxicogenomics Database, MeSH C040550

Interactions in context:
- NADP binds to AKR1B10 protein binds to tolrestat (PMID 23295227)
